V-type proton ATPase 21 kDa proteolipid subunit (gene ATP6V0B, UniProt Q2TA24, BMDBP00741)

Organism: Bos taurus
Type: enzyme
General function: Energy production and conversion
Specific function: Proton-conducting pore forming subunit of the membrane integral V0 complex of vacuolar ATPase. V-ATPase is responsible for acidifying a variety of intracellular compartments in eukaryotic cells (By similarity).

Associated metabolites:
Hydrogen